MNXR181226: alcohol dehydrogenase [NAD(P)+]

Reaction: neoisomenthol + NADP(+) = NADPH + Phellandral
Not balanced or not checked.
EC numbers: 1.1.1.71 (alcohol dehydrogenase [NAD(P)(+)])

The same reaction in each source database:
- ModelSEED rxn35890 (alcohol dehydrogenase [NAD(P)+]; ALCOHOL-DEHYDROGENASE-NADP+-RXN.c.metaexp.CPD-12467_CPD-4945_NADP_NADPH; alcohol dehydrogenase [NAD(P)]; alcohol:NAD(P)+ oxidoreductase; aldehyde reductase (NADPH/NADH); retinal reductase): NADP + (+)-neoisomenthol = NADPH + 3 H+ + 4-isopropylcyclohexenecarbaldehyde
